Pathway figure: CD160 receptor in CLL: Current state and future avenues
Paper: CD160 receptor in CLL: Current state and future avenues. Loubna Oumeslakht, et al. Front Immunol. 2022;13:1028013. PMC9676924, F3
Text mining of the figure suggests these Homo sapiens genes: BID, BAX, PTEN, PDK1, SYK, JAK2, STAT3

Caption: CD160 signaling in CLL. Engagement of CD160-GPI via its receptors (MHC-I or HVEM) or monoclonal antibodies leads to activation of the PI3K/Akt signaling pathway to modulate gene expression. This activation also downregulates the expression of pro-apoptotic proteins and upregulates the expression of anti-apoptotic proteins. Consequently, CD160 dysregulates both intrinsic apoptotic pathways (mediated by internal stimuli) and extrinsic apoptotic pathways (triggered by death receptors such as FasR, TRAIL-R, and TNFR). CD160 also activates the expression of cytokines such as IL-6 that activate STAT3 and NF-κB via the JAK2/PI3K/Akt axis. Adapted from ().
